SESTD1 (SEC14 and spectrin domains 1)
Signalling relations curated in SPIKE. Organism: Homo sapiens.

Upstream: MYC inhibits (-) SESTD1 by transcription regulation. MYC putative target genes [Zeller 2006, PMID 17093053]
Interacts with: MYCBP (Y2H) [PMID 16169070]; STC2 (Y2H) [PMID 16169070]; TAC1 (Y2H) [PMID 16169070]